Molybdopterin biosynthesis in Herpetosiphon aurantiacus (strain ATCC 23779 / DSM 785 / 114-95)

Class: Cofactor biosynthesis

Member: Cyclic pyranopterin monophosphate synthase, gene moaC (Haur_4860), UniProt A9B327, EC 4.6.1.17
  (8S)-3',8-cyclo-7,8-dihydroguanosine 5'-triphosphate = cyclic pyranopterin phosphate + diphosphate [RHEA:49580]
  Evidence for the pathway: by sequence model
